Pathway figure: Biosynthesis of triacsins (1-4)
Paper: Biosynthesis of Triacsin Featuring an N-hydroxytriazene Pharmacophore. Antonio Del Rio Flores, et al. Nat Chem Biol. ;17(12):1305-1313. PMC8605994, F1

Caption: a) Schematic of the triacsin BGC in S. aureofaciens ATCC 31442. b) The proposed biosynthetic pathway of triacsins based on this work. Tri28 and Tri17 (highlighted in green) are the two ATP-utilizing enzymes which catalyze formation of the two different N-N bonds found in triacsins.
